Enhancement of HIV-1 infection as a result of HIV-1 gp41 binding to CD74 and subsequent activation of the ERK/MAPK signal pathway
HIV-1 Glycoprotein 41 Ectodomain Induces Activation of the CD74 Protein-mediated Extracellular Signal-regulated Kinase/Mitogen-activated Protein Kinase Pathway to Enhance Viral Infection. Chang Zhou, et al. J Biol Chem. 2011 Dec 30;286(52):44869-44877. PMC3247940, F8

Model of enhancement of HIV-1 infection as a result of HIV-1 gp41 binding to CD74 and subsequent activation of the ERK/MAPK signal pathway. a, gp41, which is exposed during membrane fusion, binds CD74 and activates the ERK/MAPK pathway. b, gp41 existing on defective virions directly binds CD74 and activates the ERK/MAPK pathway. c, degraded gp41 fragments containing loop sequence (like peptide 6358) bind CD74 to activate the ERK/MAPK pathway and enhance HIV-1 infection. The ERK/MAPK downstream signaling pathway has been described elsewhere (, ).

Text mining of the figure suggests these Homo sapiens genes: CD74, KRAS, HRAS, NRAS, ENPEP, ZHX2, ARAF, BRAF, RAF1, MAP2K7, MAP2K1, MAP2K2, EPHB2, MAPK1, MAPK3, CD4
